Organism: Prochlorococcus marinus (strain MIT 9211)

Sub-pathway: (R)-lactate from methylglyoxal
Step 2 of 2: Hydroxyacylglutathione hydrolase, gene gloB (P9211_05621), UniProt A9BEI3, EC 3.1.2.6
  an S-(2-hydroxyacyl)glutathione + H2O = a 2-hydroxy carboxylate + glutathione + H(+) [RHEA:21864]
  Cofactors: Zn(2+)
  Function: Thiolesterase that catalyzes the hydrolysis of S-D-lactoyl-glutathione to form glutathione and D-lactic acid.
  Evidence for the pathway: by sequence model

Pathway: methylglyoxal degradation (secondary metabolite metabolism) in Prochlorococcus marinus (strain MIT 9211).
